Organism: Brucella melitensis biotype 2 (strain ATCC 23457)

Sub-pathway: (S)-dihydroorotate from bicarbonate
Step 1 of 3: Carbamoyl phosphate synthase small chain, gene carA (BMEA_A1536), UniProt C0REC2, EC 6.3.5.5
  hydrogencarbonate + L-glutamine + 2 ATP + H2O = carbamoyl phosphate + L-glutamate + 2 ADP + phosphate + 2 H(+) [RHEA:18633]
  L-glutamine + H2O = L-glutamate + NH4(+) [RHEA:15889]
  Function: Small subunit of the glutamine-dependent carbamoyl phosphate synthetase (CPSase). CPSase catalyzes the formation of carbamoyl phosphate from the ammonia moiety of glutamine, carbonate, and phosphate donated by ATP, constituting the first step of 2 biosynthetic pathways, one leading to arginine and/or urea and the other to pyrimidine nucleotides. The small subunit (glutamine amidotransferase) binds and cleaves glutamine to supply the large subunit with the substrate ammonia.
  Evidence for the pathway: by sequence model
Step 2 of 3: Aspartate carbamoyltransferase catalytic subunit, gene pyrB (BMEA_B0574), UniProt C0RLC0, EC 2.1.3.2
  carbamoyl phosphate + L-aspartate = N-carbamoyl-L-aspartate + phosphate + H(+) [RHEA:20013]
  Evidence for the pathway: by sequence model

Sub-pathway: orotate from (S)-dihydroorotate (quinone route)
Step 1 of 1: Dihydroorotate dehydrogenase (quinone), gene pyrD (BMEA_A0348), UniProt C0RH28, EC 1.3.5.2
  (S)-dihydroorotate + a quinone = orotate + a quinol [RHEA:30187]
  Cofactors: FMN
  Location: Cell membrane; Peripheral membrane protein
  Evidence for the pathway: by sequence model

Sub-pathway: UMP from orotate
Step 1 of 2: Orotate phosphoribosyltransferase, gene pyrE (BMEA_A0690), UniProt C0RHZ5, EC 2.4.2.10
  orotidine 5'-phosphate + diphosphate = orotate + 5-phospho-alpha-D-ribose 1-diphosphate [RHEA:10380]
  Cofactors: Mg(2+)
  Evidence for the pathway: by sequence model
Step 2 of 2: Orotidine 5'-phosphate decarboxylase, gene pyrF (BMEA_A2190), UniProt C0RG13, EC 4.1.1.23
  orotidine 5'-phosphate + H(+) = UMP + CO2 [RHEA:11596]
  Function: Catalyzes the decarboxylation of orotidine 5'-monophosphate (OMP) to uridine 5'-monophosphate (UMP).
  Evidence for the pathway: by sequence model

Pathway: UMP biosynthesis via de novo pathway (pyrimidine metabolism) in Brucella melitensis biotype 2 (strain ATCC 23457).
